Reaction: 1,2-Diacyl-sn-glycerol(20:5(5Z,8Z,11Z,14Z,17Z)/18:0) (MNXM1091568) + CDP-choline (MNXM1103046) = Phosphatidylcholine(20:5(5Z,8Z,11Z,14Z,17Z)/18:0) (MNXM1093797) + CMP (MNXM1103302)
Not balanced or not checked.
Compounds:
- 1,2-Diacyl-sn-glycerol(20:5(5Z,8Z,11Z,14Z,17Z)/18:0) (MNXM1091568; biggM:12dgr205n3180)
- CDP-choline (MNXM1103046; chebi:58779), C14H25N4O11P2, charge -1, SMILES C[N+](C)(C)CCOP(=O)([O-])OP(=O)([O-])OC[C@H]1O[C@@H](N2C=CC(N)=NC2=O)[C@H](O)[C@@H]1O
- Phosphatidylcholine(20:5(5Z,8Z,11Z,14Z,17Z)/18:0) (MNXM1093797; biggM:pc205n3180)
- CMP (MNXM1103302; chebi:60377), C9H12N3O8P, charge -2, SMILES NC1=NC(=O)N([C@@H]2O[C@H](COP(=O)([O-])[O-])[C@@H](O)[C@H]2O)C=C1

The same reaction in each source database:
- BiGG: CMP C9H12N3O8P + H+ + Phosphatidylcholine(20:5(5Z,8Z,11Z,14Z,17Z)/18:0) = CDPcholine C14H25N4O11P2 + 1,2-Diacyl-sn-glycerol(20:5(5Z,8Z,11Z,14Z,17Z)/18:0)

Names: CDP-choline: diacylglycerol choline phosphotransferase (20:5(5Z,8Z,11Z,14Z,17Z)/18:0)

Source identifiers: BiGG CHOPT_EPA_STC_c
MetaNetX MNXR155250
